Automatic matches of the figure's words to Homo sapiens gene names (unchecked): EDNRA, EDNRB, MTG1, SGCB, GUCY1A2, GUCY1A1, GUCY1B1, GUCY1B2, PDE5A, PRKG1, BMP1, BMP2, BMP3, BMP4, BMP5, BMP6, BMP7, BMP8A, BMP8B, BMP10, BMP15, GDF1, GDF2, GDF3, GDF5, GDF6, GDF7, INHBA, INHBB, BMPR2, ALK

Caption: Mechanism of action of first-in-class drugs. (A) In pulmonary arterial hypertension (PAH), endothelin-1 (ET-1) activates ETA and ETB receptors leading to endothelial dysfunction, vasoconstriction, vascular remodelling (hypertrophy, fibrosis, and proliferation), inflammation, sympathetic activation, and increased aldosterone synthesis. Aprocitentan, the active metabolite of macitentan, prevents the binding of ET-1 to both ETA/ETB receptors and inhibits ET-1-mediated signalling. (B) The fixed-dose combination of macitentan, a dual ETA and ETB receptor antagonist, and sildenafil, a phosphodiesterase-5 inhibitor (PDEI), simultaneously targeted the ET-1 and the nitric oxide (NO) pathways involved in the pathophysiology of PAH. NO produced in endothelial cells (ECs) enter the pulmonary vascular smooth muscle cells (PVSMCs) binds to soluble guanylate cyclase (sGC) increasing its catalytic activity, and the conversion of guanosine-5′-triphosphate (GTP) into guanosine 3′,5′-cyclic monophosphate (cGMP), which causes smooth muscle relaxation and antiproliferative effects. This signalling pathway is counterbalanced by sildenafil, which blocks the degradation of cGMP to 5′-guanosine monophosphate. The simultaneous blockade of the ET-1 and NO signalling with macitentan and sildenafil allows to reach better outcomes in patients with PAH as compared with each drug in monotherapy. (C) Sotatercept rebalances growth-promoting and growth-inhibiting signalling. In PAH there is a down-regulation of the bone morphogenetic protein (BMP) receptor type II (BMPR2)–Smad1/5/8 pathway in PVSMCs leading to an increased production of activin ligands and an up-regulation of the activin receptor type IIA (ActRIIA)–Smad2/3 pathway. Increased phosphorylated Smad (pSmad)2/3 activity promotes the expression of endogenous BMP antagonists, gremlin-1 and noggin, which further reduces BMP–Smad1/5/8 signalling. The result is a reduction in antiproliferative and an increase in proproliferative signalling pathways counteracting pulmonary vascular remodelling. Sotatercept acts to sequester excess of ActRIIA ligands, thereby reducing ActRIIA–Smad2/3 signalling to rebalance growth-promoting and growth-inhibiting signalling. ALK, activin receptor-like kinase; pSmad, phosphorylated Smad; Smad, small mothers against decapentaplegic protein
Paper: New pharmacological agents and novel cardiovascular pharmacotherapy strategies in 2024. Juan Tamargo, et al. Eur Heart J Cardiovasc Pharmacother. 2025 May;11(3). PMC12046579, F1
Pathway figure: Action of first-in-class drugs
